# NTF4
Organism: Homo sapiens
Identifier: P34130
Protein name: Neurotrophin-4

Regulation collected from pathway and interaction resources:
1. NTRK2 (BDNF/NT-3 growth factors receptor) acts on NTF4 [AlzPathway, CellCall, HINT, HPRD, Lit-BM-17, PhosphoPoint, Wang; PMID 9775403, 11738045, 11855816, 29997244, 25241761]
2. NGFR (Tumor necrosis factor receptor superfamily member 16) inhibits NTF4 [AlzPathway, CellCall, HPRD, Wang; PMID 9775403, 7541633]
3. AR (Androgen receptor) regulates transcription of NTF4 [HTRIdb; PMID 20610535]
4. Binding partners, no direction known: NTF4 [HINT, HPRD; PMID 10388563, 10490030, 10631974, 11738045, 7703225, 8241191]

Intercellular roles and location: extracellular, intracellular, ligand, secreted